RSF1 (Homo sapiens): relations recorded in Comparative Toxicogenomics Database
Gene-to-gene relations here were derived automatically, often by joining two papers through a shared chemical. They need not mean that one gene acts on the other.

RSF1 has its expression controlled by FGF2 [PMID 37664457]; NOG [PMID 27188386].
RSF1 has its state changed by OGA.
RSF1 is affected by 17beta-estradiol [PMID 19167446]; 2,2',4,4'-Tetrabromodiphenyl ether [PMID 31675489]; 2,4-dibromophenyl 2,4,6-tribromophenyl ether [PMID 31675489]; Arsenic Trioxide [PMID 22521957]; Cuprizon [PMID 34122009]; FR900359 [PMID 37730182]; Resveratrol [PMID 23557933]; benzo[a]pyrene diol epoxide I [PMID 19150397]; caffeine [PMID 35688186]; clozapine [PMID 34122009]; coumarin [PMID 35688186]; coumestrol [PMID 19167446]; crocidolite asbestos [PMID 17331233, 18687144]; cyclosporin A [PMID 25562108]; cylindrospermopsin [PMID 24921660]; dorsomorphin [PMID 27188386]; enzyme inhibitor [PMID 23301498]; ethyl methanesulfonate [PMID 23649840]; haloperidol [PMID 34122009]; ivermectin [PMID 32959892]; ketoconazole [PMID 36621641]; leflunomide [PMID 28988120]; methylmercury chloride [PMID 28001369]; nickel atom [PMID 25583101]; phenylmercury acetate [PMID 26272509, 27188386].
RSF1 is affected by ribonucleotide; trichostatin A [PMID 26272509, 27188386]; urethane [PMID 28818685]; valproic acid [PMID 23179753, 24383497, 24935251, 26272509, 27188386, 28001369].